Curated chemical-gene interactions, Comparative Toxicogenomics Database
Organism: Homo sapiens

The compound results in decreased activity of protein:
- GSK3A, GSK3B, NTRK1, PIM1, RPS6KA1, RPS6KA5 (PMID 16858717)

The compound results in increased expression of protein:
- ANXA5, PMAIP1, TP53 (PMID 17210701)
- ENDOG (PMID 21437708)

The compound results in decreased expression of protein:
- MDM2, MDM4 (PMID 17210701)
- CASP9 (PMID 21437708)

The compound results in decreased phosphorylation of protein:
- BAD (PMID 17210701)

Interactions in context:
- the compound analog inhibits the reaction [[AKR1C1 protein co-treated with NAD] results in increased oxidation of acenaphthene-1-ol] (PMID 25446855)
- the compound analog inhibits the reaction [[AKR1C2 protein co-treated with NAD] results in increased oxidation of acenaphthene-1-ol] (PMID 25446855)
- the compound analog inhibits the reaction [[AKR1C3 protein co-treated with NAD] results in increased oxidation of acenaphthene-1-ol] (PMID 25446855)
- the compound results in increased cleavage of and results in increased activity of CASP3 protein (PMID 17210701)
- the compound results in increased cleavage of and results in increased activity of CASP9 protein (PMID 17210701)

Compound: Ruthenium Compounds (MeSH D017975)
